Organism: Caenorhabditis elegans

Receptors in cell-cell communication lists:
1. daf-2 (Insulin-like receptor): listed by Armingol 2022; Longevity; secreted; FGF (inhibits insulin activity in daf-2) to IGFR; putative based on literature
2. egl-15 (Myoblast growth factor receptor egl-15): listed by Armingol 2022; Canonical RTK-Ras-ERK signaling; secreted; FGF9 to FGF-R; literature supported
3. sdn-1 (Probable syndecan): listed by Armingol 2022; Canonical RTK-Ras-ERK signaling; secreted; FGF to Syndecan 1 (forms complexes with FGFR); putative based on literature
4. ver-1 (Protein ver-1): listed by Armingol 2022; Canonical RTK-Ras-ERK signaling; secreted; FGF to fms-related tyrosine kinase 1; putative based on literature
5. ver-3 (Tyrosine-protein kinase receptor ver-3): listed by Armingol 2022; Canonical RTK-Ras-ERK signaling; secreted; FGF to Tyrosine-protein kinase (GF-Receptor); putative based on literature

Ligand: let-756
Protein name: Protein let-756